fipronil
Rattus norvegicus, Comparative Toxicogenomics Database, MeSH C082360

Fipronil results in increased expression of mRNA:
- Aatf, Abcb1b, Abcc2, Abcc3, Abcg5, Abcg8, Acer2, Acp1, Ada, Adgrf5, Adh4, Akr1b1, Akr1c12l1, Akr1c13, Akr1c3l1, Akr1e2, Akr7a3, Aldh1a1, Amn1, Angptl3, App, Atp11c, Atp6v1e1, Atr, Auh, Avpi1, Bicdl1, Bmp2, C13h1orf53, C8g, Calml4, Camk2n1, Capn2, Capn5, Ca8, Cbll1, Ccdc120, Ccdc17, Ccdc80, Ccnb1, Ccnq, Cd14, Cd302, Cd59b, Cda, Cdk1, Cdkn3, Cep15, Cep20, Cert1, Ces2a, Ces2c, Ces2g, Ces2h, Cetn4, Cfap36, Chchd6, Chtop, Cidea, Clcf1, Clec1b, Clip1, Cnr2, Copg2, Coq4, Cpne4, Cpped1, Crb3, Cryl1, Cutal, Cyb5a, Cyp20a1, Cyp2a1, Cyp2b1, Cyp2c22, Cyp2d2, Cyp2e1, Cyp3a18, Cyp3a2, Cyp3a62, Cyp3a9, Cyp4f17, Cyyr1, Dab2, Dapp1, Dbndd2, Dennd2a, Dio3, Dip2a, Dlk1, Dnase1l3, Donson, Dse, Dusp16, Eef1akmt2, Elovl2, Ephx1, Esd, Ethe1, F8, Siral2, Fam171a1, Mims2, Fbxl4, Fbxo27, Fcgr2a, Fcgr2b, Fermt2, Fgf1, Fnbp1, Fndc5, Fuca2, Gadd45b, Gas2, Gatm, Gclc, Ggct, Ggt1, Ghitm, Gmpr2, Gnb1, Grk5, Gsr, Gsta2, Gsta4, Gstm2, Gsta5, Gstm1, Gstp1, Gucy1b2, Gyg1, Gypc, Hat1, Haus2, Hdc, Hip1r, Hmgn3, Hprt1, Hrk, Ift25, Il13ra1, Inmt, Insig2, Irf2bpl, Isoc1, Itih2, Kif20a, Kmo, Lactb2, Lhfpl2, Lipc (PMID 23962444)
- Lrrc51, Lrrn3, Mad2l1, Mal2, Manba, Map2k5, Marchf6, Masp1, Mat2a, Mdm2, Me1, Meis3, Metap1, Mia2, Mme, Mnd1, Mras, Mtg1, Mtrfr, Myh14, N4bp2l1, Nap1l1, Napg, Ndufaf1, Nenf, Nfe2, Nicn1, Nphp1, Nt5c3a, Nt5dc1, Nudt2, Nup210, Nup54, Oat, Ociad1, Olfml3, Orc3, Pacs1, Palm2akap2, Panx2, Pcna, Pde2a, Pdf, Pef1, Pex7, Pgm2, Pgrmc1, Phf11b, Pir, Plekha5, Plk3, Polg, Ppfibp2, Ppp2r3c, Prdx1, Prkra, Pros1, Prtfdc1, Psma1, Psmc6, Psmd1, Ptp4a1, Ptpra, Pusl1, Rab11a, Rasgrf1, Rbm38, Rcbtb2, Rdh10, Rgs5, Rnf103, Rnf170, Robo2, Rpl7, Sbspon, Sc5d, Scd, Scrn3, Selenot, Serpina10, Serpinb6a, Serpinb9, Sgpl1, Sh3bp5, Shank2, Skp1, Slc10a1, Slc25a51, Slc35b3, Slc3a2, Slco1a1, Slco1a4, Slco1a5, Slco1a6, Snx14, Snx21, Snx8, Sorl1, Spc25, Spink1, Spryd7, Srpk3, St3gal4, Stmn1, Stx18, Tanc1, Tcaim, Tent4a, Tex2, Tigd2, Tinf2, Tmem62, Tmem9b, Tnfaip8, Tp53i3, Trim32, Trim37, Trmt10a, Tspan18, Ttc13, Ttc38, Ttll9, Tubb6, Tusc3, Tyms, Ubxn8, Ugt1a2, Ugt2a3, Ugt2b1, Ugt2b15, Urah, Usp9x, Vangl1, Vav3, Vps29, Vps37b, Xrcc1, Yars2, Zdhhc2, Zpbp2, Zpr1 (PMID 23962444)
- Acp2, Actg2, Adgrg1, Agap2, Ago2, Agps, Ahdc1, Ahi1, Amz2, Ano10, Ap3d1, Apba3, Arhgef28, Aspg, Atf6, Aup1, Begain, Bin1, Btg1, C1h15orf40, Cbl, Ccdc136, Ccn2, Cd151, Cd44, Cdk11b, Chd4, Chn1, Cmip, Col4a1, Crip3, Csnk1e, Csnk1g1, Cstb, Ctcfl1, Ctsb, Dag1, Dbp, Ddx17, Dennd2b, Dexi, Dgka, Dgkd, Dlg1, Dock6, Dsp, Duoxa1, Dync2i2, Ecm1, Eif3f, Entpd6, Erbb2, Etnk2, Eva1a, Fbf1, Flot1, Fnip2, Foxm1, Gaa, Glb1, Glg1, Glmp, Gna12, Gpi, Gpsm1, H1f0, H1f4, Hcfc1r1, Htra2, Ipo5, Irf2bp2, Itsn1, Jag2, Kank2, Kif22, Lamb1, Limk1, Lman2, Loxl2, Lrp1, Lss, Lzts2, Map2k2, Mcoln1, Med25, Mest, Mideas, Miip, Mkrn1, Mrpl23, Msrb1, Mtmr3, Mtres1, Myo7a, Ncam1, Ncstn, Net1, Nipsnap1, Nop53, Nrep, Nsd2, Nsmf, Ogdh, Osbpl1a, Osbpl6, Osbpl7, Ostm1, Pam, Pank2, Pcsk4, Peak1, Pitpnm1, Pkp1, Porcn, Ppfia1, Prkacb, Prkd3, Proser2, Prrc1, Ptprf, Ptprn, Pwwp2b, Qars1, Qng1, Rab6b, Rcan3, Rell2, Rere, Rgl1, Rhoq, Ripor2, Rn5-8s, Rpl13a, Rpl18a, Rps20l2, Rragc, Rusc2, Sardh, Sbk1, Scara3, Sec61a2, Selenoh, Serpine1, Sfxn3, Shkbp1, Sirpa, Slc12a7, Slc20a2, Snx10, Socs3 (PMID 34044035)
- Sox13, Sparc, Spata31d1, Srgap2, Srp68, Strbp, Svil, Tagln, Tecpr1, Tenm4, Tfap2e, Thra, Tinagl1, Tmem150a, Tom1l2, Tomm40l, Tpp1, Trim25, Trip10, Troap, Trub2, Tsc22d4, Ttc7a, Tyro3, Ubap2l, Ube3b, Ubr4, UGT1A6, Unc5b, Vasp, Vegfb, Washc5, Wdfy1, Yap1, Zbtb4, Zfp217, Zfp251, Zfp362, Zfp365 (PMID 34044035)
- Abcc4, Actb, Adamtsl2, Adra2a, Agtpbp1, Aldh7a1, Aox1, Ap2m1, Areg, Arl6ip5, Atp5if1, Btbd3, Ccdc102a, Cebpd, Chodl, Chrm3, Cldn9, Clec14a, Cst3, Cx3cl1, Dap, Dchs1, Dmpk, Dync1h1, Dync1li2, Dynlt1, Egfl7, Emcn, Enpp1, Flt1, Fth1, Ftl1, Fut4, Gcg, Gfpt1, Gtpbp2, Hhex, Htatip2, Igf2r, Itm2b, Itpr3, Jam3, Kcnj16, Lama5, Lrrc42, Man2a1, Map1b, Mark1, Mgp, Nectin2, Neurl2, Nos3, Nostrin, Npw, Nqo1, Nrg2, Nrip3, Nucb2, Pck2, Phf20l1, Phtf1, Pik3r3, Plcb1, Plpp1, Plpp3, Ppp1r14b, Ptgr1, Ptgs1, Rell1, Rhoa, Ripply3, Setd4, Slc12a5, Slc51a, Slc5a5, Slc8b1, Smpd3, Spg7, Srsf5, Stag3, Stx2, Tent5a, Tfrc, Tg, Tmem204, Tnk2, Txn1, Uxs1, Vnn1, Wdr1 (PMID 31881178)
- Cyp2b2, Cyp3a23-3a1, Sult1b1, Ugt1a1 (PMID 22447239)
- Bax, Casp3 (PMID 30777931)
- Tnf (PMID 34352653)

Fipronil results in decreased expression of mRNA:
- 1700009N14Rikl, Aak1, Adamts1, Afg2a, Ahsa1, Aida, Aimp2, Amd1, Ap1g2, Ap1s3, Apmap, Apobec3, Arel1, Arf4, Arg1, Atp1b3, Atp5mc1l2, Atxn7l1, Aurka, Azgp1, Bcas2, Brox, Btg3, Bud31, C4h2orf42, Ca4, Caly, Cav1, Ccdc17, Ccl2, Cct6a, Cdk2, Cdk7, Cep20, Cep44, Chst1, Cks1b, Cnbp, Cnep1r1, Cript, Csrnp2, Ctnnb1, Ctxn1, Daxx, Dcaf13, Ddx52, Dnaaf10, Dnaaf2, Dnajb11, Dpy30, Dscc1, Dstn, Dtx3l, Ebna1bp2, Eed, Eef1d, Eif1ax, Eif4a3, Eif6, Elfn2, Exoc2, Ezr, Fam162a, Fam174c, Fam3c, Farsa, Fh, Fst, Gemin6, Gid8, Gipc2, Glrx5, Gng12, Gskip, Gspt1, Gtf2a2, Gtf2ird2, H2az1, H2az2, H3f3a, Hbg1, Hif1a, Hmgn2, Hnrnpk, Homez, Hsd17b12, Hsf1, Il13ra1, Il17b, Il1rap, Imp3, Inppl1, Jpt2, Kcnb1, Lancl2, Lgals1, Lpxn, Lrrc59, Lrrc8d, Lsm1, Med4, Mrps12, Mrps21l, Mtbp, Myc, Mycbp, Nans, Ncbp2, Ncoa5, Nfatc2ip, Nfkbiz, Nip7, Nln, Nopchap1, Npm3, Nsmaf, Nt5c1b, Ntrk2, Nucks1, Numa1, Or8b46c, Pafah1b2, Paqr3, Pcp2, Pdcd6, Pdcd7, Pdk1, Pex19, Pex3, Pgam1, Phf20, Phf5a, Plscr2, Pnck, Pole3, Pomt2, Pou2af1, Ppia, Ppil3, Ppp1r14b, Ppp2r1b, Ppp6r3, Pradc1, Prdx1, Prkar1b, Prkd2, Prl8a9, Psma1, Psma5, Psma7 (PMID 34044035)
- Psmb2, Psmb3, Ptp4a1, Ptrhd1, Pvalb, Rab36, Rap1b, Rbmxl1, Rbx1, Resp18, Rhob, Rhoxf2b, Riok3, Rnf182, Rpl14, Rpl15l1, Rpl32, Rpl9, Rprml, Rps25, Rps27l, Rrm2, Rrn3, Rsl24d1, Sap30bp, Scgb1a1, Scn2b, Sco1, Secisbp2, Serp1, Sertad1, Sestd1, Sez6l, Siva1, Slc22a23, Slc25a32, Slc38a2, Slco1a6, Smarce1, Snrpa, Snrpb, Snrpc, Snrpg, Snx15, Spns2, Spry1, Srd5a3, Srp14, Ssbp2, Tada1, Tbc1d16, Tbp, Tfpi, Tifa, Timm23, Tlr2, Tlx3, Tmco1, Slc38a12, Tmem106b, Tmem129, Tmem184c, Tmem222, Tmem240, Tnfrsf12a, Tnn, Tpd52l2, Trim21, Trir, Tyw2, Tsr2, Txn1, Txnip, Uba2, Ubb, Ube2i, Ube2j2, Ube2z, Ube3d, Ufm1, Upk1a, Urm1, Vav2, Vav3, Vom2r35, Vps72, Vrk1, Wasf1, Wdr43, Wdr74, Xpo7, Yrdc, Ywhaz, Zbtb1, Zbtb49, Zc3h4, Zfp637, Zfp706, Zfp84, Zwint (PMID 34044035)
- Actr1b, Aen, Agxt, Akap13, Aldh1b1, Angptl2, Ap2a2, Aqp9, Arhgdia, Arhgef19, Asgr1, Atp5mc1, Avpr1b, B4galt1, Baiap2l1, Bmp1, Bri3, Cad, Carhsp1, Ccn3, Cd36, Cenps, Cenpv, Cimap1b, Cited4, Cope, Crip2, Crispld2, Cstf2t, Ctsh, Cxcl12, Cyp4a1, Cyp4a3, Cyp4a8, Depdc5, Dio1, Disp1, Dlg5l17, Efcab6, Elof1, Elovl5, Entrep3, Etfb, Fam20c, Fbp1, Fbxw5, Fcgrt, Fitm2, Foxo4, Gas6, Gask1a, Gcfc2, Gdf6, Glyat, Gnat3, Gne, Gpld1, Gsn, Gstt2, Gstt3, H2ac25, Hacd3, Hadha, Hal, Hapln2, Hist1h2ac, Hist1h2an, Hmgcl, Hmgcs2, Hras, Hsd17b2, HSD3B, Hypk, Igfbp6, Ihh, Isyna1, Itga7, Itgb4, Katnal1, Kcnk2, Kctd6, Kdm4b, Krt18, Krt23, Krt8, Lamb3, Larp1b, Lect2, Lime1, Llgl2, Lrp1, Lrp8, Lrrc20, Macrod1, Man2a1, Mapkapk2, Masp2, Megf11, Mon1a, Mrpl12, Mrps34, Mybl2, Myl4, Myl6, Ncapd3, Ncor2, Ndufs7, Nfix, Nfs1, Ninj2, Nmnat3, Nolc1, Npc1, Nt5dc2, Nudt7, Nudt8, Oaf, Oaz1, Osbpl1a, Pafah1b3, Paqr4, Paqr9, Pc, Pcdh18, Pctp, Pde4b, Pdxp, Pfdn5, Pgap3, Pgrmc2, Phldb1, Pla2g2e, Pld3, Plekhg3, Plpp3, Pnpla5, Ppp1r12c, Prickle3, Prmt1, Prpf3, Prss32, Psmb10, Ptma, Qsox1, Rasd2, Rassf7, Ripk2, Rnf150, Rnf216, Rpl36al1 (PMID 23962444)
- Rpl7a, Rpp38, Rps27a, Rpsa, Samd11, Sdhaf1, Sec61a1, Sel1l3, Setd5, Slc15a4, Slc16a11, Slc16a13, Slc19a1, Slc29a3, Slc35b4, Slc35f6, Slc5a5, Slc6a9, Slirp, Smad3, Smg7, Snapc3, Soat2, Spcs2, Ssr2, Stac3, Stk24, Stmn3, Sub1, Sult4a1, Suox, Tbrg4, Tent5a, Tmem115, Tppp3, Trpv4, Tsc22d1, Tsen54, Tspan4, Tssc4, Ttyh1, Tymp, Ube2e2, Ucn, Uqcrc1, Vkorc1, Vxn, Wdtc1, Whrn, Wipi2, Zc3h12a, Zcchc24, Zfpm1 (PMID 23962444)
- Bcl2 (PMID 34352653)
- Sult1a1 (PMID 31881178)

Fipronil results in decreased expression of protein:
- Cat, Sod1 (PMID 36113622)
- Alb (PMID 32651782)

Fipronil results in increased expression of protein:
- Casp3, Gfap, Nos2 (PMID 34352653)

Fipronil results in increased activity of protein:
- Cat, Xdh (PMID 36916050)
- Gpt (PMID 32651782)

Fipronil affects the expression of mRNA:
- Atxn7l3b (PMID 34044035)

Fipronil results in decreased activity of protein:
- Cat (PMID 30777931)

Interactions in context:
- Plant Extracts inhibits the reaction [fipronil results in decreased expression of ALB protein] (PMID 32651782)
- Allopurinol inhibits the reaction [fipronil results in increased expression of BAX mRNA] (PMID 36916050)
- Plant Extracts inhibits the reaction [fipronil results in increased expression of BAX mRNA] (PMID 30777931)
- Allopurinol inhibits the reaction [fipronil results in decreased expression of BCL2 mRNA] (PMID 36916050)
- Allopurinol inhibits the reaction [fipronil results in increased expression of CASP3 mRNA] (PMID 36916050)
- Plant Extracts inhibits the reaction [fipronil results in increased expression of CASP3 mRNA] (PMID 30777931, 32651782)
- Allopurinol inhibits the reaction [fipronil results in increased activity of CAT protein] (PMID 36916050)
- Plant Extracts inhibits the reaction [fipronil results in decreased activity of CAT protein] (PMID 30777931, 32651782)
- fipronil inhibits the reaction [Estradiol results in increased activity of ESR1 protein] (PMID 28531659)
- Plant Extracts inhibits the reaction [fipronil results in increased activity of GPT protein] (PMID 32651782)
- Allopurinol inhibits the reaction [fipronil results in increased activity of XDH protein] (PMID 36916050)

Effects on cell and tissue processes:
- fipronil results in decreased antioxidant activity, in Plasma (PMID 36113622)
- fipronil results in increased apoptotic chromosome condensation, in Hippocampus (PMID 30777931)
- fipronil results in increased apoptotic chromosome condensation, in Neocortex (PMID 30777931)
- fipronil results in increased apoptotic chromosome condensation, in Neostriatum (PMID 34352653)
- Plant Extracts inhibits the reaction [fipronil results in increased apoptotic chromosome condensation], in Hippocampus (PMID 30777931)
- Plant Extracts inhibits the reaction [fipronil results in increased apoptotic chromosome condensation], in Neocortex (PMID 30777931)
- fipronil results in decreased cellular respiration, in Mesencephalon, Dopaminergic Neurons, Cell Line, Transformed (PMID 34044035)
- fipronil results in increased cellular response to DNA damage stimulus, in Liver (PMID 32651782)
- fipronil results in increased cellular response to DNA damage stimulus, in Kidney (PMID 32651782)
- Plant Extracts inhibits the reaction [fipronil results in increased cellular response to DNA damage stimulus], in Liver (PMID 32651782)
- Plant Extracts inhibits the reaction [fipronil results in increased cellular response to DNA damage stimulus], in Kidney (PMID 32651782)
- Plant Extracts inhibits the reaction [[fipronil affects creatine metabolic process] which results in increased abundance of Creatine], in Serum (PMID 32651782)
- fipronil affects creatinine metabolic process, in Serum (PMID 32651782)
- [fipronil affects creatinine metabolic process] which results in increased abundance of Creatinine, in Serum (PMID 32651782)
- Allopurinol inhibits the reaction [fipronil results in increased DNA catabolic process, endonucleolytic], in Brain (PMID 36916050)
- fipronil results in increased DNA catabolic process, endonucleolytic, in Brain (PMID 36916050)
- fipronil results in increased DNA catabolic process, endonucleolytic, in Neostriatum (PMID 34352653)
- fipronil results in increased DNA catabolic process, endonucleolytic, in Hippocampus (PMID 34352653)
- fipronil results in increased DNA catabolic process, endonucleolytic, in Cerebellum (PMID 34352653)
- fipronil affects glutathione metabolic process, in Liver (PMID 32651782)
- fipronil affects glutathione metabolic process, in Kidney (PMID 32651782)
- [fipronil affects glutathione metabolic process] which results in decreased abundance of Glutathione, in Liver (PMID 32651782)
- [fipronil affects glutathione metabolic process] which results in decreased abundance of Glutathione, in Kidney (PMID 32651782)
- fipronil results in increased glutathione metabolic process, in Brain (PMID 30777931)
- [fipronil results in increased glutathione metabolic process] which results in decreased abundance of Glutathione, in Brain (PMID 30777931)
- Plant Extracts inhibits the reaction [[fipronil affects glutathione metabolic process] which results in decreased abundance of Glutathione], in Liver (PMID 32651782)
- Plant Extracts inhibits the reaction [[fipronil affects glutathione metabolic process] which results in decreased abundance of Glutathione], in Kidney (PMID 32651782)
- Plant Extracts inhibits the reaction [fipronil results in increased glutathione metabolic process], in Brain (PMID 30777931)
- Plant Extracts inhibits the reaction [[fipronil results in increased glutathione metabolic process] which results in decreased abundance of Glutathione], in Brain (PMID 30777931)
- fipronil results in increased glutathione peroxidase activity, in Brain (PMID 36916050)
- Allopurinol promotes the reaction [fipronil results in increased glutathione transferase activity], in Brain (PMID 36916050)
- fipronil results in increased glutathione transferase activity, in Brain (PMID 36916050)
- fipronil results in increased L-alanine oxidation to D-lactate and ammonia, in Liver (PMID 25943759)
- [fipronil results in increased L-alanine oxidation to D-lactate and ammonia] which results in decreased abundance of Glucose, in Liver (PMID 25943759)
- [fipronil results in increased L-alanine oxidation to D-lactate and ammonia] which results in decreased abundance of Urea, in Liver (PMID 25943759)
- [fipronil results in increased L-alanine oxidation to D-lactate and ammonia] which results in increased abundance of Ammonia, in Liver (PMID 25943759)
- [fipronil results in increased L-alanine oxidation to D-lactate and ammonia] which results in increased abundance of Lactic Acid, in Liver (PMID 25943759)
- fipronil results in increased L-aspartate:2-oxoglutarate aminotransferase activity, in Serum (PMID 32651782)
- Plant Extracts inhibits the reaction [fipronil results in increased L-aspartate:2-oxoglutarate aminotransferase activity], in Serum (PMID 32651782)
- fipronil affects lipid catabolic process, in Liver (PMID 32651782)
- fipronil affects lipid catabolic process, in Kidney (PMID 32651782)
- [fipronil affects lipid catabolic process] which results in increased abundance of Malondialdehyde, in Liver (PMID 32651782)
- [fipronil affects lipid catabolic process] which results in increased abundance of Malondialdehyde, in Kidney (PMID 32651782)
- Plant Extracts inhibits the reaction [[fipronil affects lipid catabolic process] which results in increased abundance of Malondialdehyde], in Liver (PMID 32651782)
- Plant Extracts inhibits the reaction [[fipronil affects lipid catabolic process] which results in increased abundance of Malondialdehyde], in Kidney (PMID 32651782)
- Allopurinol inhibits the reaction [[fipronil results in increased lipid oxidation] which results in increased abundance of Malondialdehyde], in Brain (PMID 36916050)
- fipronil results in increased lipid oxidation, in Brain (PMID 30777931, 36916050)
- fipronil results in increased lipid oxidation, in Hippocampus (PMID 34352653)
- fipronil results in increased lipid oxidation, in Neostriatum (PMID 34352653)
- fipronil results in increased lipid oxidation, in Cerebellum (PMID 34352653)
- [fipronil results in increased lipid oxidation] which results in increased abundance of Malondialdehyde, in Brain (PMID 30777931, 36916050)
- [fipronil results in increased lipid oxidation] which results in increased abundance of Malondialdehyde, in Hippocampus (PMID 34352653)
- [fipronil results in increased lipid oxidation] which results in increased abundance of Malondialdehyde, in Neostriatum (PMID 34352653)
- [fipronil results in increased lipid oxidation] which results in increased abundance of Malondialdehyde, in Cerebellum (PMID 34352653)
- Plant Extracts inhibits the reaction [fipronil results in increased lipid oxidation], in Brain (PMID 30777931)
- Plant Extracts inhibits the reaction [[fipronil results in increased lipid oxidation] which results in increased abundance of Malondialdehyde], in Brain (PMID 30777931)
- fipronil affects micronucleus organization, in Bone Marrow (PMID 36113622)
- fipronil results in decreased NADH oxidation, in Liver (PMID 25943759)
- fipronil results in increased negative regulation of glutathione biosynthetic process, in Plasma (PMID 36113622)
- fipronil results in increased negative regulation of superoxide dismutase activity, in Brain (PMID 30777931)
- Plant Extracts inhibits the reaction [fipronil results in increased negative regulation of superoxide dismutase activity], in Brain (PMID 30777931)
- fipronil results in decreased positive regulation of cell population proliferation, in Neural Stem Cells, Cells, Cultured (PMID 27816694)
- fipronil results in increased positive regulation of glial cell differentiation, in Neural Stem Cells, Cells, Cultured (PMID 27816694)
- fipronil results in increased positive regulation of glycogen catabolic process, in Liver (PMID 25943759)
- [fipronil results in increased positive regulation of glycogen catabolic process] which results in increased abundance of Glucose, in Liver (PMID 25943759)
- fipronil results in increased positive regulation of glycolytic process, in Liver (PMID 25943759)
- [fipronil results in increased positive regulation of glycolytic process] which results in increased abundance of Lactic Acid, in Liver (PMID 25943759)
- fipronil results in increased positive regulation of neuron death, in Hippocampus (PMID 30777931)
- fipronil results in increased positive regulation of neuron death, in Neocortex (PMID 30777931)
- Plant Extracts inhibits the reaction [fipronil results in increased positive regulation of neuron death], in Hippocampus (PMID 30777931)
- Plant Extracts inhibits the reaction [fipronil results in increased positive regulation of neuron death], in Neocortex (PMID 30777931)
- fipronil results in decreased positive regulation of neuron differentiation, in Neural Stem Cells, Cells, Cultured (PMID 27816694)
- fipronil results in decreased positive regulation of oxygen metabolic process, in Liver (PMID 25943759)
- Proadifen inhibits the reaction [fipronil results in decreased positive regulation of oxygen metabolic process], in Liver (PMID 25943759)
- fipronil results in increased protein oxidation, in Brain (PMID 36916050)
- fipronil results in increased protein oxidation, in Hippocampus (PMID 34352653)
- fipronil results in increased protein oxidation, in Neostriatum (PMID 34352653)
- fipronil results in increased protein oxidation, in Cerebellum (PMID 34352653)
- fipronil affects regulation of mitochondrial membrane potential, in Mesencephalon, Dopaminergic Neurons, Cell Line, Transformed, Mitochondria (PMID 34044035)
- [fipronil affects regulation of mitochondrial membrane potential] which results in decreased abundance of Adenosine Triphosphate, in Mesencephalon, Dopaminergic Neurons, Cell Line, Transformed, Mitochondria (PMID 34044035)
- Allopurinol inhibits the reaction [fipronil results in increased superoxide dismutase activity], in Brain (PMID 36916050)
- fipronil results in decreased superoxide dismutase activity, in Liver (PMID 32651782)
- fipronil results in decreased superoxide dismutase activity, in Kidney (PMID 32651782)
- fipronil results in increased superoxide dismutase activity, in Brain (PMID 36916050)
- Plant Extracts inhibits the reaction [fipronil results in decreased superoxide dismutase activity], in Liver (PMID 32651782)
- Plant Extracts inhibits the reaction [fipronil results in decreased superoxide dismutase activity], in Kidney (PMID 32651782)
- fipronil affects urea metabolic process, in Serum (PMID 32651782)
- [fipronil affects urea metabolic process] which results in increased abundance of Urea, in Serum (PMID 32651782)
- Plant Extracts inhibits the reaction [[fipronil affects urea metabolic process] which results in increased abundance of Urea], in Serum (PMID 32651782)
